One subsystem of Escherichia_coli_MG1655_HMOs (BioModels MODEL2405300001), a genome-scale metabolic model of Escherichia coli: 4 reactions and 4 genes.
The model assigns no subsystems; reactions are grouped by the KEGG pathway of their KEGG reaction, so a group may be only a fragment of its pathway.

1. Myo-inositol 1-phosphatase, EC 3.1.3.25
   H2O + 1D-myo-Inositol 1-phosphate -> Myo-Inositol + Phosphate  (cytosol)
   Genes: NP_417028.1

2. Myo-Inositol:oxygen oxidoreductase, EC 1.13.99.1
   Myo-Inositol + O2 <-> D-Glucuronate + H2O + H+  (cytosol)
   Genes: NP_417945.1

3. Inositol 2-dehydrogenase, EC 1.1.1.18
   Myo-Inositol + NAD+ -> 2-Inosose + H+ + NADH  (cytosol)
   Genes: NP_415831.1

4. Triose-phosphate isomerase, EC 5.3.1.1
   Dihydroxyacetone phosphate <-> Glyceraldehyde 3-phosphate  (cytosol)
   Genes: NP_418354.1

Subsystem: Inositol phosphate metabolism